Regulated entity: ZFYVE9
Type: protein
Organism: Homo sapiens
Identifier: O95405
Protein name: Zinc finger FYVE domain-containing protein 9

Curated causal relations that act on it:
PML (Protein PML) up-regulates ZFYVE9 by binding.
  Evidence (PMID 15356634; Homo sapiens): Cytoplasmic pml physically interacts with smad2/3 and sara (smad anchor for receptor activation) and is required for association of smad2/3 with sara and for the accumulation of sara and tgf-beta receptor in the early endosome.

TGFBR1 (TGF-beta receptor type-1) up-regulates the activity of ZFYVE9 by binding.
  Evidence (PMID 9865696; Homo sapiens): Sara functions to recruit smad2 to the tgfbeta receptor by controlling the subcellular localization of smad2 and by interacting with the tgfbeta receptor complex

TGFBR2 (TGF-beta receptor type-2) up-regulates the activity of ZFYVE9 by binding.
  Evidence (PMID 9865696; Homo sapiens): Sara functions to recruit smad2 to the tgfbeta receptor by controlling the subcellular localization of smad2 and by interacting with the tgfbeta receptor complex